MNXR165938: 6-aminohexanoate-oligomer exohydrolase

Reaction: [N-(6-aminohexanoyl)](n-1) (MNXM1088889) + 6-aminohexanoate (MNXM2339) = [N-(6-aminohexanoyl)](n) (MNXM1088990) + H2O (WATER)
Not balanced or not checked.
Compounds:
- [N-(6-aminohexanoyl)](n-1) (MNXM1088889; rheaP:14302)
- 6-aminohexanoate (MNXM2339; chebi:57826), C6H13NO2, charge 0, SMILES [NH3+]CCCCCC(=O)[O-]
- [N-(6-aminohexanoyl)](n) (MNXM1088990; rheaP:9820)
- H2O (WATER; mnx:WATER), H2O, charge 0, SMILES [H]O[H]
EC numbers: 3.5.1.46 (6-aminohexanoate-oligomer exohydrolase)

The same reaction in each source database:
- Rhea 18225: [N-(6-aminohexanoyl)](n) + H2O = [N-(6-aminohexanoyl)](n-1) + 6-aminohexanoate
